Curated chemical-gene interactions, Comparative Toxicogenomics Database
Organism: Danio rerio

The compound affects the expression of mRNA:
- abi1a, ank2b, ano3, ap3d1, cacna1aa, cacna1c, celsr3, chia.3, col11a2, csf1ra, enpp5, erap1a, fryl, heatr5b, igsf9a, kcnh8, kif1aa, kif1b, lama1, macf1a, madd, mt2, mycbp2, nav3, ncor2, osbpl6, PICALM, reln, robo2, ryr3, srebf1, syne1b, txna, wdr7 (PMID 21147602)
- gabbr1a, gabra1, gad2, slc32a1, slc6a1b (PMID 24875535)

The compound results in decreased expression of mRNA:
- ghrb, igf1, igf1rb, igf2a, igf2r, igfbp1b, igfbp2b, igfbp5b (PMID 29803886)
- elavl3, gfap (PMID 21868162)
- slc6a11a (PMID 24875535)

The compound results in increased expression of mRNA:
- gad1b (PMID 24875535)
- igfbp1a (PMID 29803886)

The compound results in increased expression of protein:
- mt2, reln (PMID 21147602)

The compound results in decreased activity of protein:
- ache (PMID 21074552)

The compound results in decreased expression of protein:
- fryl (PMID 21147602)

Interactions in context:
- [the compound co-treated with sodium arsenite] results in decreased activity of ACHE protein (PMID 38668505)
- [the compound co-treated with sodium arsenite] results in decreased expression of ACHE mRNA (PMID 38668505)
- [the compound results in increased abundance of Lead] which results in increased expression of B2M mRNA (PMID 40193478)
- [the compound results in increased abundance of Lead] which results in decreased expression of BDNF mRNA (PMID 40193478)
- [the compound co-treated with sodium arsenite] results in increased expression of CRH mRNA (PMID 38668505)
- [the compound co-treated with sodium arsenite] results in decreased expression of ELAVL3 mRNA (PMID 38668505)
- [the compound results in increased abundance of Lead] which results in increased expression of FKBP5 mRNA (PMID 40193478)
- [the compound results in increased abundance of Lead] which results in decreased expression of FOSAB mRNA (PMID 40193478)
- [the compound results in increased abundance of Lead] which results in increased expression of GAD1B mRNA (PMID 40193478)
- [the compound co-treated with sodium arsenite] results in increased expression of GAP43 mRNA (PMID 38668505)
- [the compound co-treated with sodium arsenite] results in decreased expression of GFAP mRNA (PMID 38668505)
- [the compound results in increased abundance of Lead] which results in increased expression of GSTP1.1 mRNA (PMID 40193478)
- [the compound co-treated with sodium arsenite] results in decreased expression of MANF mRNA (PMID 38668505)
- [the compound co-treated with sodium arsenite] results in decreased expression of NR4A2B mRNA (PMID 38668505)
- [the compound results in increased abundance of Lead] which results in decreased expression of NRXN2A mRNA (PMID 29195096)
- [the compound co-treated with sodium arsenite] results in decreased expression of PCDH18B mRNA (PMID 38668505)
- [the compound co-treated with sodium arsenite] results in decreased expression of POMC mRNA (PMID 38668505)
- [the compound co-treated with sodium arsenite] results in increased expression of SHHA mRNA (PMID 38668505)
- [the compound results in increased abundance of Lead] which results in increased expression of SLC6A2 mRNA (PMID 40193478)
- [the compound co-treated with sodium arsenite] results in decreased expression of SYN2A mRNA (PMID 38668505)

Effects on cell and tissue processes:
- [[the compound results in increased abundance of Lead] which results in decreased auditory behavior] which results in decreased motor behavior, in Embryo, Nonmammalian, Brain (PMID 40193478)
- [the compound co-treated with sodium arsenite] results in increased epinephrine biosynthetic process, in Brain (PMID 38668505)
- [the compound results in increased abundance of Lead] which results in decreased larval development, in Embryo, Nonmammalian (PMID 40193478)
- [the compound co-treated with sodium arsenite] results in increased negative regulation of dopamine biosynthetic process, in Brain (PMID 38668505)
- the compound results in increased negative regulation of heart rate, in Embryonic Structures, Heart (PMID 29803886)
- the compound results in increased negative regulation of multicellular organism growth, in Embryo, Nonmammalian (PMID 29803886)
- [the compound co-treated with sodium arsenite] results in increased negative regulation of serotonin biosynthetic process, in Brain (PMID 38668505)
- [the compound results in increased abundance of Lead] which results in increased positive regulation of apoptotic process, in Embryo, Nonmammalian, Body Regions (PMID 29195096)
- the compound results in increased positive regulation of apoptotic process, in Brain, Neurons (PMID 21868162)
- the compound results in increased positive regulation of apoptotic process, in Brain, Neuroglia (PMID 21868162)
- NRXN2A inhibits the reaction [[the compound results in increased abundance of Lead] which results in increased positive regulation of apoptotic process], in Embryo, Nonmammalian, Body Regions (PMID 29195096)
- [the compound results in increased abundance of Lead] which results in decreased response to toxic substance, in Embryo, Nonmammalian (PMID 40193478)
- [the compound results in increased abundance of Lead] which results in decreased swim bladder development, in Embryo, Nonmammalian (PMID 40193478)
- [the compound co-treated with sodium arsenite] affects swimming behavior, in Brain (PMID 38668505)
- [the compound results in increased abundance of Lead] which results in decreased swimming behavior, in Embryo, Nonmammalian, Body Regions (PMID 29195096)
- NRXN2A inhibits the reaction [[the compound results in increased abundance of Lead] which results in decreased swimming behavior], in Embryo, Nonmammalian, Body Regions (PMID 29195096)
- [the compound results in increased abundance of Lead] which results in decreased visual behavior, in Embryo, Nonmammalian, Brain (PMID 40193478)

Compound: lead acetate (MeSH C008261)
